3,7-Didehydrojasmonate <=> Jasmone + CO2
KEGG reaction R13648

[Equation]
3,7-Didehydrojasmonate <=> Jasmone + CO2
